Relations of Homo sapiens LATS2 in Comparative Toxicogenomics Database, through Pathway Commons
This database curates links between chemicals and genes. Its gene-to-gene pairs are inferred by rule, often only because both genes are linked to the same chemical, so the cited papers may not show a direct effect.

LATS2 has its expression controlled by NOG [PMID 27188386]; TP53 [PMID 18778698].
LATS2 has its state changed by AQP7 [PMID 11972053, 32406909]; AQP9 [PMID 11972053, 19341753, 32406909]; AS3MT [PMID 28537708, 32406909]; ATOX1 [PMID 32278528, 35027733]; ATP7A [PMID 11350187, 14985339, 15467011, 15923132, 21336677, 23345593 and 5 more]; ATP7B [PMID 16549536, 24368744, 24522273, 32278528, 35027733]; CA1 [PMID 23720494, 35027733]; CLDN3 [PMID 23053666, 35027733]; CLDN4 [PMID 23053666, 35027733]; CTSL [PMID 23968587, 32406909]; EGF [PMID 1502195, 35027733]; GSTO1 [PMID 16930657, 32406909]; HSPA1B [PMID 16513158, 35027733]; IFNA1 [PMID 16005709, 35027733]; IFNA13 [PMID 16005709, 35027733]; IFNG [PMID 19306086, 35027733]; IL1A [PMID 1502195, 9278552, 35027733]; IL1B [PMID 1502195, 35027733]; IL6 [PMID 16513158, 20471814, 21333594, 35027733]; LEP [PMID 10965932, 35027733]; MCOLN1 [PMID 20864526, 35027733]; MIR182 [PMID 22045813, 35027733]; MIR183 [PMID 22045813, 35027733]; MIR96 [PMID 22045813, 35027733]; MTHFR [PMID 24583748, 35027733].
LATS2 has its state changed by NBDY [PMID 23720494, 35027733]; NGB [PMID 19154338, 35027733]; PNP [PMID 12928150, 19248796, 32406909]; PPCDC [PMID 23720494, 35027733]; PSEN1 [PMID 21239495, 35027733]; SCO1 [PMID 21563821, 35027733]; SCO2 [PMID 21563821, 23345593, 35027733]; SELENBP1 [PMID 23720494, 35027733]; SLC11A2 [PMID 19306086, 35027733]; SLC30A1 [PMID 18615482, 35027733]; SLC30A2 [PMID 17065149, 17126599, 17349999, 19494234, 19496757, 35027733]; SLC30A3 [PMID 17349999, 35027733]; SLC30A5 [PMID 17234632, 35027733]; SLC30A8 [PMID 16984975, 35027733]; SLC31A1 [PMID 25594011, 32278528, 35027733]; SLC31A2 [PMID 24522273, 35027733]; SLC39A1 [PMID 11301334, 12888280, 14525987, 15322118, 17126599, 25089007 and 1 more]; SLC39A4 [PMID 12801924, 14709598, 15322118, 17126599, 17202136, 35027733]; SLC39A6 [PMID 12839489, 17126599, 18272141, 35027733]; SLC39A8 [PMID 18390834, 35027733]; SLCO1B1 [PMID 16479312, 32406909]; SMIM1 [PMID 23720494, 35027733]; TNF [PMID 7532385, 16513158, 19306086, 35027733]; TRPM7 [PMID 30770447, 35027733]; TRPV5 [PMID 23968883, 35027733].
LATS2 has its state changed by TRPV6 [PMID 21146870, 35027733].
LATS2 is affected by (-)-epigallocatechin 3-gallate [PMID 22079256]; (20S)-ginsenoside Rg3 [PMID 31916386]; 17beta-estradiol [PMID 24758408]; 2,2',4,4'-Tetrabromodiphenyl ether [PMID 19095052]; 5-aza-2'-deoxycytidine [PMID 17049657]; Aflatoxin B2 alpha [PMID 30157460]; Arsenic Trioxide [PMID 20458559]; Copper [PMID 16246896, 20971185]; Delta(9)-tetrahydrocannabinol [PMID 29691375]; N(alpha)-methyl-L-tryptophan [PMID 31054353]; N,N,N',N'-tetrakis(2-pyridylmethyl)ethylenediamine [PMID 18778698, 35027733]; Silver [PMID 26014281]; Zinc deficiency [PMID 18593933]; acrylamide [PMID 32763439]; aflatoxin B1 [PMID 30157460]; arsenite(3-) [PMID 32406909]; benzo[a]pyrene [PMID 30157460]; benzo[a]pyrene diol epoxide I [PMID 19150397, 20018196]; bisphenol A [PMID 20170705, 25181051]; caffeine [PMID 35688186]; carbamazepine [PMID 25979313]; cisplatin [PMID 27392435]; copper(II) oxide [PMID 22077320]; copper(II) sulfate [PMID 19549813]; coumarin [PMID 35688186].
LATS2 is affected by crocidolite asbestos [PMID 18687144]; cyclosporin A [PMID 19770486, 25562108]; dorsomorphin [PMID 27188386]; doxorubicin [PMID 29803840]; ethyl methanesulfonate [PMID 23649840]; fisetin [PMID 31044527]; formaldehyde [PMID 23649840]; hydrogen peroxide [PMID 20044591]; iron dichloride [PMID 35984750]; menadione [PMID 20044591]; methyl methanesulfonate [PMID 23649840]; methylmercury chloride [PMID 28001369]; naphthoquinone [PMID 23811387]; potassium chromate [PMID 22079256]; thalidomide [PMID 20525221]; trichostatin A [PMID 26272509, 27188386]; urethane [PMID 28818685]; valproic acid [PMID 23179753, 25979313].
LATS2 is in a complex with G3BP1.